# KNa1.2
Class: voltage-gated ion channel
Family: Calcium- and sodium-activated potassium channels (KCa, KNa)
Genes: human KCNT2; mouse Kcnt2; rat Kcnt2

Ligands:
1. Endogenous: Cl- (activator, agonist; rat; PMID 14684870)
2. Endogenous: Na+ (activator, agonist; rat; PMID 14684870)
3. Endogenous: ATP (gating inhibitor; rat; PMID 14684870)
4. Approved drug: flufenamic acid (activator, agonist; pEC50 8.9; human; PMID 20176855, 22851714)
5. Approved drug: niflumic acid (activator, agonist; pEC50 8.7; human; PMID 20176855, 22851714)
6. Approved drug: quinidine (channel blocker, inhibition; rat; PMID 14684870)
7. Ba2+ (channel blocker, inhibition; pIC50 3.0; human; PMID 14684870)
8. CPK20 (channel blocker; pIC50 5.9; human; PMID 38782404)
9. clofilium (channel blocker, antagonist; human; PMID 23271893)
10. compound 43 [PMID: 37812884] (channel blocker; pIC50 5.6; human; PMID 37812884)
11. tetraethylammonium (channel blocker, inhibition; rat; PMID 16687497)
12. tetraethylammonium (channel blocker, inhibition, non-selective; human; PMID 16687497)
13. phorbol 12-myristate 13-acetate (gating inhibitor, inhibition; pIC50 7.9; human; PMID 16687497)